MNXR172840: 4-hydroxy-tetrahydrodipicolinate reductase

Reaction: thio-NADP + (S)-2,3,4,5-tetrahydrodipicolinate = thio-NADPH + (S)-2,3-dihydrodipicolinate
Not balanced or not checked.
Compounds:
- thio-NADP (MNXM1106942; sabiorkM:20882), C21H29N7O16P3S, charge 1, SMILES N=C(S)C1=C[N+]([C@@H]2O[C@H](COP(=O)(O)OP(=O)(O)OC[C@H]3O[C@@H](N4C=NC5=C(N)N=CN=C54)[C@H](OP(=O)(O)O)[C@@H]3O)[C@@H](O)[C@H]2O)=CC=C1
- (S)-2,3,4,5-tetrahydrodipicolinate (MNXM480; chebi:16845), C7H7NO4, charge -2, SMILES O=C([O-])C1=N[C@H](C(=O)[O-])CCC1
- thio-NADPH (MNXM165178; sabiorkM:22886)
- (S)-2,3-dihydrodipicolinate (MNXM807; chebi:30620), C7H5NO4, charge -2, SMILES O=C([O-])C1=N[C@H](C(=O)[O-])CC=C1
EC numbers: 1.17.1.8 (4-hydroxy-tetrahydrodipicolinate reductase)

The same reaction in each source database:
- SABIO-RK 15056: H+ + L-2,3-Dihydrodipicolinate + thio-NADPH = 2,3,4,5-Tetrahydrodipicolinate + thio-NADP+
